# alpha-D-galactosyl-(1->3)-beta-D-galactosyl-(1->3)-N-acetyl-beta-D-galactosaminyl-(1->4)-[N-acetyl-alpha-neuraminosyl-(2->8)-N-acetyl-alpha-neuraminosyl-(2->3)]-beta-D-galactosyl-(1->4)-beta-D-glucosyl-(11')-ceramide(2-) 

SwissLipids class SLM:000782012.
Parent class: Ganglioside
Formula: C58H92N4O44R2
SMILES: [C@@]1(O[C@]([C@@H]([C@H](C1)O)NC(C)=O)([C@@H]([C@@H](CO)O)O)[H])(C([O-])=O)O[C@@H]([C@H]([C@@]2(O[C@](O[C@H]3[C@H]([C@H](O[C@H]([C@@H]3O)O[C@@H]4[C@H](O[C@@H](OC[C@@H]([C@@H](*)O)NC(=O)*)[C@@H]([C@H]4O)O)CO)CO)O[C@H]5[C@@H]([C@H]([C@@H](O)[C@H](O5)CO)O[C@@H]6O[C@@H]([C@@H]([C@@H]([C@H]6O)O[C@H]7O[C@@H]([C@@H]([C@@H]([C@H]7O)O)O)CO)O)CO)NC(C)=O)(C[C@H](O)[C@H]2NC(=O)C)C([O-])=O)[H])O)CO
ChEBI: CHEBI:141776
Subclasses: Ganglioside Gal-GD1b(d18:1(4E)); Ganglioside Gal-GD1b(d18:0); Ganglioside Gal-GD1b(t18:0); Ganglioside Gal-GD1b(d20:0); Ganglioside Gal-GD1b(d20:1(4E))